Reaction: G13073 (MNXM147492) + H2O (WATER) = G01391 (MNXM148299) + N-acetyl-beta-D-glucosamine 6-sulfate (MNXM738999)
Not balanced or not checked.
Compounds:
- G13073 (MNXM147492; keggG:G13073)
- H2O (WATER; mnx:WATER), H2O, charge 0, SMILES [H]O[H]
- G01391 (MNXM148299; keggG:G01391)
- N-acetyl-beta-D-glucosamine 6-sulfate (MNXM738999; chebi:28132), C8H15NO9S, charge 0, SMILES CC(=O)N[C@@H]1[C@@H](O)[C@H](O)[C@@H](COS(=O)(=O)O)O[C@H]1O

The same reaction in each source database:
- KEGG: G13073 + H2O <=> G01391 + N-Acetyl-D-glucosamine 6-sulfate

Names: beta-N-acetylhexosaminidase
EC numbers: 3.2.1.52 (beta-N-acetylhexosaminidase)
Source identifiers: KEGG R07810
MetaNetX MNXR111395
